# Broperamole (USAN/INN)
KEGG drug D03168

Properties:
Formula: C15H18BrN5O
Exact mass: 363.0695
Mol weight: 364.24

Efficacy:
Anti-inflammatory

Cross-references:
CAS: 33144-79-5
PubChem: 17397322
LigandBox: D03168
NIKKAJI: J19.763G
